Transcription factor: SREBF1 (sterol regulatory element binding transcription factor 1)
Organism: Homo sapiens
Source: CollecTRI
Content: signed transcription factor to target gene interactions collected from curated and text-mined resources

Activated targets (116):
- CYP51A1 (cytochrome P450 family 51 subfamily A member 1): ExTRI, NTNU curated; PMID 10551787, 12145339, 16123160
- ACACA (acetyl-CoA carboxylase alpha): ExTRI, NTNU curated, SIGNOR, TFactS; PMID 11907029, 11994399, 12871210, 20139635, 22279139, 23300015
- CYP8B1 (cytochrome P450 family 8 subfamily B member 1): GEREDB, TFactS; PMID 15249218
- MLXIPL (MLX interacting protein like): GEREDB (sign from the factor's usual mode); PMID 12061893, 19252981, 21029304
- STAR (steroidogenic acute regulatory protein): ExTRI, NTNU curated, TFactS; PMID 11145563, 11250933, 11861536
- SCARB1 (scavenger receptor class B member 1): ExTRI, NTNU curated; PMID 10579331, 12470667, 15486308
- GCK (glucokinase): ExTRI, NTNU curated, TFactS; PMID 10535992, 11855808, 15123649, 16380121, 16834571, 17686483, 19366697
- ACACB (acetyl-CoA carboxylase beta): ExTRI, NTNU curated, TRRUST; PMID 12764144
- RETN (resistin): ExTRI, NTNU curated, TFactS; PMID 12730330, 15489540
- HPGD (15-hydroxyprostaglandin dehydrogenase): ExTRI, NTNU curated (sign from the factor's usual mode); PMID 15896329
- SLC27A2 (solute carrier family 27 member 2): GEREDB; PMID 20595619
- ABCA3 (ATP binding cassette subfamily A member 3): ExTRI, NTNU curated, Pavlidis2021, TFactS; PMID 17890326
- FDPS (farnesyl diphosphate synthase): ExTRI, NTNU curated, TFactS, TRRUST; PMID 8798690, 9651391
- PFKFB1 (6-phosphofructo-2-kinase/fructose-2,6-biphosphatase 1): ExTRI, NTNU curated; PMID 16614080
- LPL (lipoprotein lipase): ExTRI, GEREDB, NTNU curated; PMID 11090277, 18974273, 9788252
- NFYA (nuclear transcription factor Y subunit alpha): ExTRI (sign from the factor's usual mode); PMID 19716432, 8798690
- PNPLA3 (patatin like domain 3, 1-acylglycerol-3-phosphate O-acyltransferase): ExTRI, GEREDB, NTNU curated; PMID 20385813, 21547936
- TRIB3 (tribbles pseudokinase 3): ExTRI, GEREDB, NTNU curated; PMID 20461355
- MVK (mevalonate kinase): GEREDB (sign from the factor's usual mode); PMID 17550979
- CETP (cholesteryl ester transfer protein): DoRothEA-A, ExTRI, GEREDB, HTRI, NTNU curated, TFactS, TRRUST; PMID 10393213, 9712863
- LEP (leptin): ExTRI, NTNU curated; PMID 9421459
- ADH1C (alcohol dehydrogenase 1C (class I), gamma polypeptide): ExTRI, NTNU curated; PMID 15123720
- SREBF2 (sterol regulatory element binding transcription factor 2): GEREDB (sign from the factor's usual mode); PMID 11278785, 14702347, 16282353, 9786926
- CEBPB (CCAAT enhancer binding protein beta): ExTRI, NTNU curated; PMID 12048207
- ELOVL3 (ELOVL fatty acid elongase 3): ExTRI, GEREDB, NTNU curated; PMID 15855229, 17003504
- PTEN (phosphatase and tensin homolog): GEREDB, NTNU curated; PMID 18065496
- FADS1 (fatty acid desaturase 1): GEREDB, TFactS; PMID 11792729
- SREBF1 (sterol regulatory element binding transcription factor 1): ExTRI, NTNU curated, TFactS; PMID 10918064, 15330762, 16831124, 18420801, 18838394, 19716432, 22511764
- FASN (fatty acid synthase): DoRothEA-A, ExTRI, GEREDB, NTNU curated, SIGNOR, TFactS, TRRUST; PMID 10520861, 10585876, 11082286, 11110846, 11287605, 11443121, 11530940, 11790787, 11855808, 12177166, 12440974, 12897158 and 25 more
- CIC (capicua transcriptional repressor): ExTRI, NTNU curated, TRRUST (sign from the factor's usual mode); PMID 17350599, 18795892, 21820077
- CD5L (CD5 molecule like): ExTRI, NTNU curated; PMID 22493063
- COL6A1 (collagen type VI alpha 1 chain): ExTRI, GEREDB, NTNU curated (sign from the factor's usual mode); PMID 14697233, 23221806
- PIK3R1 (phosphoinositide-3-kinase regulatory subunit 1): NTNU curated (sign from the factor's usual mode); PMID 17452746
- FADS2 (fatty acid desaturase 2): ExTRI, NTNU curated; PMID 11792729, 12147235
- LPIN1 (lipin 1): ExTRI, GEREDB, NTNU curated, TRRUST; PMID 19553673, 21953514
- G6PD (glucose-6-phosphate dehydrogenase): GEREDB, TFactS; PMID 12177166, 19062325
- CD36 (CD36 molecule (CD36 blood group)): GEREDB; PMID 20595619
- PCSK9 (proprotein convertase subtilisin/kexin type 9): ExTRI, NTNU curated, SIGNOR, TRRUST; PMID 16407292, 17921436
- PTGS2 (prostaglandin-endoperoxide synthase 2): ExTRI, NTNU curated, TFactS; PMID 15716578
- UCP2 (uncoupling protein 2): ExTRI, NTNU curated; PMID 12205102, 15677507, 16153721, 19082571
- ACSS2 (acyl-CoA synthetase short chain family member 2): TFactS; PMID 11435428
- LIPE (lipase E, hormone sensitive type): GEREDB; PMID 16234270
- MIR613 (microRNA 613): ExTRI, NTNU curated; PMID 21310851
- DHCR7 (7-dehydrocholesterol reductase): TFactS; PMID 11279217
- HNRNPK (heterogeneous nuclear ribonucleoprotein K): GOA; PMID 31501273
- ELOVL5 (ELOVL fatty acid elongase 5): ExTRI, GEREDB, NTNU curated, TFactS; PMID 19136075
- RPS14 (ribosomal protein S14): ExTRI, NTNU curated (sign from the factor's usual mode); PMID 10551830, 11448969
- GPX3 (glutathione peroxidase 3): TFactS (sign from the factor's usual mode); PMID 17452746
- CDKN1A (cyclin dependent kinase inhibitor 1A): TFactS; PMID 16199872
- GOT2 (glutamic-oxaloacetic transaminase 2): GEREDB; PMID 20595619
- DGKQ (diacylglycerol kinase theta): ExTRI, NTNU curated; PMID 23610160
- THRSP (thyroid hormone responsive): TFactS, TRRUST; PMID 11448969, 22672904
- HCFC1 (host cell factor C1): ExTRI, NTNU curated (sign from the factor's usual mode); PMID 19292868
- IGF1 (insulin like growth factor 1): ExTRI (sign from the factor's usual mode); PMID 8636148
- ACLY (ATP citrate lyase): ExTRI, NTNU curated, SIGNOR, TFactS, TRRUST; PMID 10777536, 10801800, 11994399
- MIR185 (microRNA 185): ExTRI, NTNU curated (sign from the factor's usual mode); PMID 24296663
- SYTL4 (synaptotagmin like 4): ExTRI, NTNU curated; PMID 19082571
- HSD17B7 (hydroxysteroid 17-beta dehydrogenase 7): GEREDB (sign from the factor's usual mode); PMID 16901934
- CPE (carboxypeptidase E): ExTRI, NTNU curated (sign from the factor's usual mode); PMID 24843127
- SLC2A4 (solute carrier family 2 member 4): ExTRI, GEREDB, NTNU curated, TFactS; PMID 16787385, 22735681
- LIPC (lipase C, hepatic type): GEREDB, NTNU curated (sign from the factor's usual mode); PMID 15721010, 22253973
- ACSL1 (acyl-CoA synthetase long chain family member 1): TFactS; PMID 11739104
- SLC2A2 (solute carrier family 2 member 2): ExTRI, NTNU curated; PMID 15919789
- DBI (diazepam binding inhibitor, acyl-CoA binding protein): ExTRI, NTNU curated; PMID 15611101, 16055366, 16411019
- ME1 (malic enzyme 1): TFactS; PMID 12177166
- PKLR (pyruvate kinase L/R): GEREDB, TFactS; PMID 12177166, 14985368
- SLC27A5 (solute carrier family 27 member 5): GEREDB; PMID 20595619
- LDLR (low density lipoprotein receptor): ExTRI, NTNU curated, TFactS, TRRUST; PMID 10224053, 12180145, 14998783, 16153721, 22153697, 7597088, 8402897, 8636148, 9651391
- FDFT1 (farnesyl-diphosphate farnesyltransferase 1): ExTRI, NTNU curated, TFactS, TRRUST; PMID 11008488, 11111077, 18413311, 9575211, 9748295
- PGD (phosphogluconate dehydrogenase): GEREDB (sign from the factor's usual mode); PMID 15896329
- PIK3R3 (phosphoinositide-3-kinase regulatory subunit 3): TFactS; PMID 17452746
- HMGCR (3-hydroxy-3-methylglutaryl-CoA reductase): ExTRI, NTNU curated, TFactS; PMID 18413311, 9651391
- PKM (pyruvate kinase M1/2): SIGNOR; PMID 16308421, 20577053
- INSIG1 (insulin induced gene 1): GEREDB, TFactS; PMID 15073165
- HMGCS1 (3-hydroxy-3-methylglutaryl-CoA synthase 1): TFactS; PMID 9651391
- PCYT2 (phosphate cytidylyltransferase 2, ethanolamine): TFactS; PMID 11483628
- SV2A (synaptic vesicle glycoprotein 2A): TFactS; PMID 17452746
- PPARGC1A (PPARG coactivator 1 alpha): ExTRI, GEREDB, NTNU curated; PMID 19962449
- HDLBP (high density lipoprotein binding protein): TFactS; PMID 11145566, 1202117
- SSTR1 (somatostatin receptor 1): GEREDB; PMID 15561928
- CYP17A1 (cytochrome P450 family 17 subfamily A member 1): ExTRI, GOA, NTNU curated; PMID 16306078, 23610160
- NPC1 (NPC intracellular cholesterol transporter 1): ExTRI, NTNU curated, TFactS; PMID 18272928
- DGAT2 (diacylglycerol O-acyltransferase 2): ExTRI, NTNU curated; PMID 23300015
- SCD5 (stearoyl-CoA desaturase 5): ExTRI, NTNU curated, TRRUST; PMID 10400691, 22510410, 9705348
- FLNA (filamin A): NTNU curated (sign from the factor's usual mode); PMID 19292868
- ABCD2 (ATP binding cassette subfamily D member 2): GEREDB; PMID 18834645
- HMOX1 (heme oxygenase 1): ExTRI, NTNU curated, TFactS, TRRUST; PMID 17452746
- CYP7B1 (cytochrome P450 family 7 subfamily B member 1): GEREDB (sign from the factor's usual mode); PMID 15003524
- FAS (Fas cell surface death receptor): TRRUST; PMID 12531699, 18420801, 20173757, 9300785
- SLC25A1 (solute carrier family 25 member 1): GEREDB, TFactS; PMID 17350599, 18795892
- PPARG (peroxisome proliferator activated receptor gamma): ExTRI, GEREDB, NTNU curated, TRRUST; PMID 10409739, 12488352, 18065496, 18620774, 19470430, 19811452
- GPAM (glycerol-3-phosphate acyltransferase, mitochondrial): ExTRI, NTNU curated, TFactS; PMID 9054427
- CASP7 (caspase 7): HTRI (sign from the factor's usual mode); PMID 19323650
- MTTP (microsomal triglyceride transfer protein): SIGNOR, TFactS (sign from the factor's usual mode); PMID 10455139, 11111091
- GNAI2 (G protein subunit alpha i2): GEREDB; PMID 12114319
- CYP4F2 (cytochrome P450 family 4 subfamily F member 2): TFactS; PMID 17142457
- IDH1 (isocitrate dehydrogenase (NADP(+)) 1): ExTRI, NTNU curated, SIGNOR; PMID 12923220, 23011765
- NR0B2 (nuclear receptor subfamily 0 group B member 2): ExTRI, NTNU curated, TFactS, TRRUST; PMID 15123650
- SCD (stearoyl-CoA desaturase): ExTRI, NTNU curated, TFactS, TRRUST; PMID 10400691, 11414710, 16368743, 16943421, 18481202, 22279139, 23019225, 23221600
- PCYT1A (phosphate cytidylyltransferase 1A, choline): TFactS; PMID 11483628
- ELOVL7 (ELOVL fatty acid elongase 7): GEREDB (sign from the factor's usual mode); PMID 19826053
- SQLE (squalene epoxidase): TFactS; PMID 12083769, 17027328
- PTGDS (prostaglandin D2 synthase): ExTRI, NTNU curated; PMID 17439953
- GK (glycerol kinase): ExTRI, NTNU curated; PMID 16380121
- TGFB1 (transforming growth factor beta 1): ExTRI, GEREDB, NTNU curated; PMID 11875060, 19048273, 22031849
- ACAT2 (acetyl-CoA acetyltransferase 2): TFactS; PMID 12145168
- ACSL5 (acyl-CoA synthetase long chain family member 5): GEREDB (sign from the factor's usual mode); PMID 16198472
- ELOVL6 (ELOVL fatty acid elongase 6): ExTRI, GEREDB, NTNU curated, SIGNOR, TFactS; PMID 18226595
- APOA2 (apolipoprotein A2): ExTRI, NTNU curated; PMID 10364076
- BGLAP (bone gamma-carboxyglutamate protein): ExTRI, NTNU curated; PMID 9121491, 9138075
- HK2 (hexokinase 2): DoRothEA-A, ExTRI, HTRI, NTNU curated, TRRUST (sign from the factor's usual mode); PMID 14747281, 15627654
- ADIPOQ (adiponectin, C1Q and collagen domain containing): ExTRI, NTNU curated; PMID 15037635, 18669923, 19932681
- GLYAT (glycine-N-acyltransferase): TFactS
- CIDEA (cell death inducing DFFA like effector a): GEREDB, NTNU curated, TFactS; PMID 20542418, 20575761
- FABP6 (fatty acid binding protein 6): ExTRI, GEREDB, NTNU curated, TRRUST; PMID 11684682, 12479580, 14572640
- INS (insulin): ExTRI, NTNU curated; PMID 16055439

Repressed targets (17):
- SND1 (staphylococcal nuclease and tudor domain containing 1): SIGNOR; PMID 29296233
- APOA5 (apolipoprotein A5): ExTRI, GEREDB, NTNU curated, TRRUST; PMID 15317819, 16448983
- BCL2L1 (BCL2 like 1): TRRUST; PMID 16091421
- PCK1 (phosphoenolpyruvate carboxykinase 1): ExTRI, GEREDB, NTNU curated, TFactS, TRRUST; PMID 11443121, 14722127, 14744869
- CYP7A1 (cytochrome P450 family 7 subfamily A member 1): ExTRI, NTNU curated; PMID 15123650, 16885156
- CAV1 (caveolin 1): ExTRI, NTNU curated, TRRUST; PMID 10684646, 19808659, 22474125, 23592983
- SERPINE1 (serpin family E member 1): ExTRI, GEREDB, NTNU curated; PMID 16902162
- IL17A (interleukin 17A): CytReg, ExTRI, NTNU curated; PMID 21266768, 21266776
- LRP1 (LDL receptor related protein 1): DoRothEA-A, ExTRI, HTRI, NTNU curated, SIGNOR, TFactS, TRRUST; PMID 20980003
- AR (androgen receptor): GEREDB, TRRUST; PMID 18245227, 20071336
- IRS2 (insulin receptor substrate 2): ExTRI, NTNU curated, TFactS, TRRUST; PMID 15881188, 16091421
- FGF21 (fibroblast growth factor 21): ExTRI, NTNU curated; PMID 21664250
- DLK1 (delta like non-canonical Notch ligand 1): GEREDB; PMID 17549389
- PDX1 (pancreatic and duodenal homeobox 1): ExTRI, GEREDB, NTNU curated, TRRUST; PMID 16091421, 16644917, 21652712
- HDC (histidine decarboxylase): ExTRI, NTNU curated; PMID 16357063
- VEGFA (vascular endothelial growth factor A): ExTRI, GEREDB, NTNU curated; PMID 11875060, 16480961
- WNT10B (Wnt family member 10B): GEREDB; PMID 20041157
